Curated chemical-gene interactions, Comparative Toxicogenomics Database
Organism: Cavia porcellus

The compound binds to protein:
- HTR1B (PMID 11888550)

Compound: GR 46611 (MeSH C119994)
